Organism: Homo sapiens
EC: 2.7.11.1, 2.7.11.26
Location: Cytoplasm; cytoskeleton
General function: Involved in protein serine/threonine kinase activity
Specific function: May play a role in cytoskeletal stability
Domains: Pkinase (PF00069), KA1 (PF02149)

Associated metabolites:
Magnesium; Adenosine triphosphate; ADP

Gene Ontology:
Function: protein kinase activity; protein serine/threonine kinase activity; atp binding; adenyl ribonucleotide binding; adenyl nucleotide binding; purine nucleoside binding; nucleoside binding; kinase activity; transferase activity, transferring phosphorus-containing groups; transferase activity; catalytic activity; binding
Process: protein amino acid phosphorylation; phosphorylation; phosphate metabolic process; phosphorus metabolic process; cellular metabolic process; metabolic process

References:
PMID 14702039, PMID 15489334, PMID 16710414, PMID 18669648, PMID 18691976, PMID 19369195, PMID 18220336, PMID 17344846, PMID 10819331, PMID 17192257, PMID 14976552, PMID 9108484, PMID 16803889

Protein: Serine/threonine-protein kinase MARK1 (gene MARK1, UniProt Q9P0L2, HMDBP01278, locus 1q41); also called MAP/microtubule affinity-regulating kinase 1